UDP-N-acetyl-alpha-D-glucosamine biosynthesis in Shewanella baltica (strain OS195)

Class: Nucleotide-sugar biosynthesis

Sub-pathway: N-acetyl-alpha-D-glucosamine 1-phosphate from alpha-D-glucosamine 6-phosphate (route II)
Step 2 of 2: Bifunctional protein GlmU, gene glmU (Sbal195_4505), UniProt A9KX04, EC 2.7.7.23, 2.3.1.157
  alpha-D-glucosamine 1-phosphate + acetyl-CoA = N-acetyl-alpha-D-glucosamine 1-phosphate + CoA + H(+) [RHEA:13725]
  N-acetyl-alpha-D-glucosamine 1-phosphate + UTP + H(+) = UDP-N-acetyl-alpha-D-glucosamine + diphosphate [RHEA:13509]
  Cofactors: Mg(2+)
  Location: Cytoplasm
  Evidence for the pathway: by sequence model

Sub-pathway: UDP-N-acetyl-alpha-D-glucosamine from N-acetyl-alpha-D-glucosamine 1-phosphate
Step 1 of 1: Bifunctional protein GlmU, gene glmU (Sbal195_4505), UniProt A9KX04, EC 2.7.7.23, 2.3.1.157
  alpha-D-glucosamine 1-phosphate + acetyl-CoA = N-acetyl-alpha-D-glucosamine 1-phosphate + CoA + H(+) [RHEA:13725]
  N-acetyl-alpha-D-glucosamine 1-phosphate + UTP + H(+) = UDP-N-acetyl-alpha-D-glucosamine + diphosphate [RHEA:13509]
  Cofactors: Mg(2+)
  Location: Cytoplasm
  Evidence for the pathway: by sequence model
